An enzyme

Reaction:
- dCTP + 2 H2O = dUMP + diphosphate + NH3

Reactions in KEGG:
- dCTP + 2 H2O <=> dUMP + Diphosphate + Ammonia (R07307)

Substrates:
- dCTP; H2O

Products:
- dUMP; diphosphate; NH3

Pathways:
- Pyrimidine metabolism (map00240)
- Metabolic pathways (map01100)

This enzyme is dCTP deaminase (dUMP-forming).
EC 3.5.4.30
Class: Hydrolases > Acting on carbon-nitrogen bonds, other than peptide bonds > In cyclic amidines
Systematic name: dCTP aminohydrolase (dUMP-forming)

Comment:
- Requires Mg2+. Is highly specific for dCTP as substrate as dCMP, CTP, CDP, CMP, cytosine or deoxycytosine are not deaminated. While most bacteria require two enzymes to form dUMP from dCTP (EC 3.5.4.13, dCTP deaminase and EC 3.6.1.23, dUTP diphosphatase), the archaeon Methanocaldococcus jannaschii uses a single enzyme to carry out both functions. This enzyme can also act as a dUTP diphosphatase, but more slowly.

Orthologs:
- dCTP deaminase (dUMP-forming) (dcd, K09887)

History:
- EC 3.5.4.30 created 2003

References:
- Li H et al. The Methanococcus jannaschii dCTP deaminase is a bifunctional deaminase and diphosphatase. J Biol Chem 278:11100-6 (2003) PMID:12538648
